1,2-dibromo-3-chloropropane
Homo sapiens, Comparative Toxicogenomics Database, MeSH C007318

Interactions in context:
- GSTA1 protein affects the metabolism of 1,2-dibromo-3-chloropropane (PMID 8242859)
- GSTA1 protein results in increased susceptibility to 1,2-dibromo-3-chloropropane (PMID 8242859)
- GSTP1 protein affects the metabolism of 1,2-dibromo-3-chloropropane (PMID 8242859)
- GSTP1 protein results in increased susceptibility to 1,2-dibromo-3-chloropropane (PMID 8242859)
